A KEGG organism pathway
Organism: Homo sapiens (human) (Eukaryotes > Animals > Mammals > Primates)

[Interactions and regulation]
IGH activates the complex of MS4A2 + FCER1A + FCER1G.
INPP5D inhibits Phosphatidylinositol-3,4,5-trisphosphate.
Phosphatidylinositol-3,4,5-trisphosphate binds PLCG1/PLCG2.
PLCG1/PLCG2 activates D-myo-Inositol 1,4,5-trisphosphate.
LYN activates MS4A2, FCER1G, BTK and SYK by phosphorylation.
LYN inhibits FYN.
BTK activates PLCG1/PLCG2 by phosphorylation.
FYN activates GAB2 by phosphorylation.
GAB2 activates PIK3CA group (PIK3CA, PIK3CB, PIK3CD, PIK3R1, PIK3R2, PIK3R3).
PIK3CA group activates PDPK1 and RAC1/RAC2/RAC3.
PDPK1 activates AKT3/AKT1/AKT2.
RAC1/RAC2/RAC3 activates MAP2K7/MAP2K4 and MAP2K3/MAP2K6.
MAP2K3/MAP2K6 activates MAPK14 group (MAPK14, MAPK11, MAPK13, MAPK12).
MAP2K7/MAP2K4 activates MAPK8/MAPK9/MAPK10.
SYK activates PLCG1/PLCG2, PIK3CA group, LCP2, VAV3/VAV1/VAV2 and LAT by phosphorylation.
SYK activates GAB2.
SYK binds FCER1G.
LCP2 activates PLCG1/PLCG2 and VAV3/VAV1/VAV2.
VAV3/VAV1/VAV2 activates RAC1/RAC2/RAC3.
LAT activates GRB2.
GRB2 activates SOS1/SOS2.
SOS1/SOS2 activates HRAS/KRAS/NRAS.
HRAS/KRAS/NRAS activates RAF1.
RAF1 activates MAP2K1/MAP2K2.
MAP2K1/MAP2K2 activates MAPK1/MAPK3 by phosphorylation.
MAPK1/MAPK3 activates PLA2G4B group (PLA2G4B, PLA2G4E, PLA2G4F, PLA2G4D, PLA2G4A, PLA2G4C, JMJD7-PLA2G4B).
PLA2G4B group activates Arachidonate.
IGH activates the complex of FCER1G + MS4A2 + FCER1A.

[Genes]
AKT3 (10000): AKT serine/threonine kinase 3 [K04456; EC 2.7.11.1]
PLA2G4B (100137049): phospholipase A2 group IVB [K16342; EC 3.1.1.4]
IGH (102723407): immunoglobulin heavy variable 4-38-2-like [K06856]
VAV3 (10451): vav guanine nucleotide exchange factor 3 [K05730]
P3R3URF-PIK3R3 (110117499): P3R3URF-PIK3R3 readthrough [K02649]
PLA2G4E (123745): phospholipase A2 group IVE [K16342; EC 3.1.1.4]
MAPK14 (1432): mitogen-activated protein kinase 14 [K04441; EC 2.7.11.24]
CSF2 (1437): colony stimulating factor 2 [K05427]
AKT1 (207): AKT serine/threonine kinase 1 [K04456; EC 2.7.11.1]
AKT2 (208): AKT serine/threonine kinase 2 [K04456; EC 2.7.11.1]
FCER1A (2205): Fc epsilon receptor Ia [K08089]
MS4A2 (2206): membrane spanning 4-domains A2 [K08090]
FCER1G (2207): Fc epsilon receptor Ig [K07983]
ALOX5 (240): arachidonate 5-lipoxygenase [K00461; EC 1.13.11.34]
ALOX5AP (241): arachidonate 5-lipoxygenase activating protein [K20735]
FYN (2534): FYN proto-oncogene, Src family tyrosine kinase [K05703; EC 2.7.10.2]
PLA2G4F (255189): phospholipase A2 group IVF [K16342; EC 3.1.1.4]
LAT (27040): linker for activation of T cells [K07362]
PLA2G4D (283748): phospholipase A2 group IVD [K16342; EC 3.1.1.4]
GRB2 (2885): growth factor receptor bound protein 2 [K04364]
HRAS (3265): HRas proto-oncogene, GTPase [K02833]
IL3 (3562): interleukin 3 [K04736]
IL4 (3565): interleukin 4 [K05430]
IL5 (3567): interleukin 5 [K05428]
IL13 (3596): interleukin 13 [K05435]
INPP5D (3635): inositol polyphosphate-5-phosphatase D [K03084; EC 3.1.3.86]
KRAS (3845): KRAS proto-oncogene, GTPase [K07827]
LCP2 (3937): lymphocyte cytosolic protein 2 [K07361]
LYN (4067): LYN proto-oncogene, Src family tyrosine kinase [K05854; EC 2.7.10.2]
NRAS (4893): NRAS proto-oncogene, GTPase [K07828]
PDPK1 (5170): 3-phosphoinositide dependent protein kinase 1 [K06276; EC 2.7.11.1]
PIK3CA (5290): phosphatidylinositol-4,5-bisphosphate 3-kinase catalytic subunit alpha [K00922; EC 2.7.1.153]
PIK3CB (5291): phosphatidylinositol-4,5-bisphosphate 3-kinase catalytic subunit beta [K00922; EC 2.7.1.153]
PIK3CD (5293): phosphatidylinositol-4,5-bisphosphate 3-kinase catalytic subunit delta [K00922; EC 2.7.1.153]
PIK3R1 (5295): phosphoinositide-3-kinase regulatory subunit 1 [K02649]
PIK3R2 (5296): phosphoinositide-3-kinase regulatory subunit 2 [K02649]
PLA2G4A (5321): phospholipase A2 group IVA [K16342; EC 3.1.1.4]
PLCG1 (5335): phospholipase C gamma 1 [K01116; EC 3.1.4.11]
PLCG2 (5336): phospholipase C gamma 2 [K05859; EC 3.1.4.11]
PRKCA (5578): protein kinase C alpha [K02677; EC 2.7.11.13]
MAPK1 (5594): mitogen-activated protein kinase 1 [K04371; EC 2.7.11.24]
MAPK3 (5595): mitogen-activated protein kinase 3 [K04371; EC 2.7.11.24]
MAPK8 (5599): mitogen-activated protein kinase 8 [K04440; EC 2.7.11.24]
MAPK11 (5600): mitogen-activated protein kinase 11 [K04441; EC 2.7.11.24]
MAPK9 (5601): mitogen-activated protein kinase 9 [K04440; EC 2.7.11.24]
MAPK10 (5602): mitogen-activated protein kinase 10 [K04440; EC 2.7.11.24]
MAPK13 (5603): mitogen-activated protein kinase 13 [K04441; EC 2.7.11.24]
MAP2K1 (5604): mitogen-activated protein kinase kinase 1 [K04368; EC 2.7.12.2]
MAP2K2 (5605): mitogen-activated protein kinase kinase 2 [K04369; EC 2.7.12.2]
MAP2K3 (5606): mitogen-activated protein kinase kinase 3 [K04432; EC 2.7.12.2]
MAP2K6 (5608): mitogen-activated protein kinase kinase 6 [K04433; EC 2.7.12.2]
MAP2K7 (5609): mitogen-activated protein kinase kinase 7 [K04431; EC 2.7.12.2]
RAC1 (5879): Rac family small GTPase 1 [K04392]
RAC2 (5880): Rac family small GTPase 2 [K07860]
RAC3 (5881): Rac family small GTPase 3 [K07861]
RAF1 (5894): Raf-1 proto-oncogene, serine/threonine kinase [K04366; EC 2.7.11.1]
MAPK12 (6300): mitogen-activated protein kinase 12 [K04441; EC 2.7.11.24]
MAP2K4 (6416): mitogen-activated protein kinase kinase 4 [K04430; EC 2.7.12.2]
SOS1 (6654): SOS Ras/Rac guanine nucleotide exchange factor 1 [K03099]
SOS2 (6655): SOS Ras/Rho guanine nucleotide exchange factor 2 [K03099]
SYK (6850): spleen associated tyrosine kinase [K05855; EC 2.7.10.2]
BTK (695): Bruton tyrosine kinase [K07370; EC 2.7.10.2]
TNF (7124): tumor necrosis factor [K03156]
VAV1 (7409): vav guanine nucleotide exchange factor 1 [K05730]
VAV2 (7410): vav guanine nucleotide exchange factor 2 [K05730]
PIK3R3 (8503): phosphoinositide-3-kinase regulatory subunit 3 [K02649]
PLA2G4C (8605): phospholipase A2 group IVC [K16342; EC 3.1.1.4]
JMJD7-PLA2G4B (8681): JMJD7-PLA2G4B readthrough [K16342; EC 3.1.1.4]
GAB2 (9846): GRB2 associated binding protein 2 [K08091]

[Compounds on the reference map, across all species]
Calcium cation; Diacylglycerol; Arachidonate; Heparin; Histamine; Prostaglandin D2; D-myo-Inositol 1,4,5-trisphosphate; Leukotriene C4; Leukotriene D4; Leukotriene E4; Phosphatidylinositol-3,4,5-trisphosphate

This pathway is Fc epsilon RI signaling pathway - Homo sapiens (human).
KEGG pathway hsa04664
Class: Organismal Systems > Immune system

Fc epsilon RI-mediated signaling pathways in mast cells are initiated by the interaction of antigen (Ag) with IgE bound to the extracellular domain of the alpha chain of Fc epsilon RI. The activation pathways are regulated both positively and negatively by the interactions of numerous signaling molecules. Mast cells that are thus activated release preformed granules which contain biogenic amines (especially histamines) and proteoglycans (especially heparin). The activation of phospholipase A2 causes the release of membrane lipids followed by development of lipid mediators such as leukotrienes (LTC4, LTD4 and LTE4) and prostaglandins (especially PDG2). There is also secretion of cytokines, the most important of which are TNF-alpha, IL-4 and IL-5. These mediators and cytokines contribute to inflammatory responses.

[Drugs]
Benzylpenicilloyl polylysine (USP); Binetrakin (USAN/INN); Golimumab (USAN/INN); Omalizumab (USAN/INN); Quiflapon sodium (USAN); Veliflapon (USAN/INN); Fiboflapon (USAN); Fiboflapon sodium (USAN); Tirabrutinib hydrochloride (JAN/USAN); Rosiptor (USAN/INN); Rosiptor acetate (USAN); Rilzabrutinib (JAN/USAN/INN); Elsubrutinib (USAN/INN); Orelabrutinib (USAN/INN); Remibrutinib (JAN/USAN/INN); Atuzabrutinib (USAN/INN); Tirabrutinib (USAN/INN); Sovleplenib (USAN/INN); Sovleplenib acetate (USAN); Lunsekimig (USAN/INN)

[Related pathways]
Arachidonic acid metabolism; MAPK signaling pathway; Phosphatidylinositol signaling system

[References]
Kawakami T and Galli SJ. Regulation of mast-cell and basophil function and survival by IgE. Nat Rev Immunol 2:773-86 (2002) doi:10.1038/nri914
Siraganian RP. Mast cell signal transduction from the high-affinity IgE receptor. Curr Opin Immunol 15:639-46 (2003) doi:10.1016/j.coi.2003.09.010
Janeway CA et al. Immunobiology 6th edition Garland Science Publishing (2005)
Turner H and Kinet JP. Signalling through the high-affinity IgE receptor Fc epsilonRI. Nature 402:B24-30 (1999) doi:10.1038/35037021
Gilfillan AM and Tkaczyk C. Integrated signalling pathways for mast-cell activation. Nat Rev Immunol 6:218-30 (2006) doi:10.1038/nri1782
Nadler MJ et al. Signal transduction by the high-affinity immunoglobulin E receptor Fc epsilon RI: coupling form to function. Adv Immunol 76:325-55 (2000) doi:10.1016/S0065-2776(01)76022-1
Gu H et al. Essential role for Gab2 in the allergic response. Nature 412:186-90 (2001) doi:10.1038/35084076
Nadler MJ and Kinet JP. Uncovering new complexities in mast cell signaling. Nat Immunol 3:707-8 (2002) doi:10.1038/ni0802-707
